Compound: (Z)-2-Methylbutanal oxime
KEGG compound C20312

## Properties
Formula: C5H11NO
Exact mass: 101.0841
Mol weight: 101.15

## Reactions
(E)-2-Methylbutanal oxime <=> (Z)-2-Methylbutanal oxime (R10030, EC 1.14.14.41)
(Z)-2-Methylbutanal oxime + NADPH + H+ + Oxygen <=> (2R)-2-Hydroxy-2-methylbutanenitrile + NADP+ + 2 H2O (R10036)
(Z)-2-Methylbutanal oxime <=> 2-Methylbutanenitrile + H2O (R11639, EC 1.14.14.41)

## Pathways
Cyanoamino acid metabolism (map00460)
Biosynthesis of secondary metabolites (map01110)

## Cross-references
PubChem: 163312050
